Text mining of the figure suggests these Homo sapiens genes: SLC7A11, SLC3A2, GSR, GLS2, DHODH, GPX4, OGDH, ABCA1, NOX1, DPP4, HMGCR, PLIN2, SLC11A2, TFRC, NCOA4, LPCAT3, HMOX1, GCH1, FLVCR2, SLC48A1, SLC46A1, POR

Caption: Ferroptosis is typically triggered by iron-dependent lipid peroxidation. The cystine/glutamate transporter (also known as system xc-) imports cystine into cells with a 1:1 counter-transport of glutamate. Once inside the cells, cystine can be oxidated into cysteine, which is used to synthesize GSH. Taken as a reducing cofactor, GSH is in the reaction of reducing lipid hydroperoxides to lipid alcohols under the capability of glutathione peroxidase GPX4. Transsulfuration pathway is involved in supporting the availability of cystine and reduced GSH. Respectively, the mevalonate pathway generates a series of biomolecules and then drives ferroptosis. Several proteins (including serotransferrin, lactotransferrin, Transferrin receptor (TFRC), ferroportin 1 (FPN1), nuclear receptor co-activator 4 (NCOA4)) control ferroptosis through the regulation of iron metabolism. Fe3+ could be internalized into cells through three distinct pathways including lactotransferrin, haemin and serotransferrin-TFRC-SLC11A2 pathway, during which Fe3+ is reduced and storage in the liable iron pool. Cells have evolved at least four systems inhibiting ferroptosis with different subcellular localizations to decrease lipid peroxides. The GPX4-GSH system can collaborate with FSP1-CoQH2 system on the plasma membrane and can also cooperate with DHODH-CoQH2 system on mitochondrial membrane. Of late, the impact of the hypoxia-inducible factor (HIF) system on fatty acid (FA) metabolism has been depicted. α-KG α-ketoglutarate, AA arachidonic acid, ABCA1 ATP- binding cassette subfamily A member 1, ACSL4 Long- chain fatty acid–CoA ligase 4, ATGL adipose triglyceride lipase (also known as PNPL A2), ALOXs Arachidonate lipoxygenases, CoQ coenzyme Q10, CPT carnitine palmitoyl transferase, DGAT diacylglycerol O- acyltransferase, DPP4 dipeptidyl peptidase 4, ETC electron transport chain, ER endoplasmic reticulum, FLVCR2, FPN1 ferroportin 1 (also known as SLC40A1), GLS glutaminase, GSR glutathione disulfide reductase, GSSG glutathione disulfide, HILPDA hypoxia-inducible lipid droplet- associated, HMGCR HMG-CoA reductase, LOX lipoxygenase, LPCAT lyso-phosphatidylcholine acyltransferase, NCOA4 nuclear receptor co-activator 4, NOX1 NADPH oxidase 1, OGDH oxoglutarate dehydrogenase, OXPHOS oxidative phosphorylation, PE phosphatidylethanolamine, PLIN2 perilipin 2, PS phosphatidylserine, SREBP2 sterol regulatory element binding protein 2, system xc- cystine–glutamate antiporter, TFRC transferrin receptor, GCH1 GTP cyclohydrolase 1, HMOX1 Heme oxygenase, SLC48A1 solute carrier family 48 member 1, SLC46A1 solute carrier family 46 member 1, SLC7A11 solute carrier family 7 member 11, SLC3A2 solute carrier family 3 member 2, SLC11A2 solute carrier family 11 member 2.
Paper: Ferroptosis: a double-edged sword mediating immune tolerance of cancer. Qin Dang, et al. Cell Death Dis. 2022 Nov;13(11):925. PMC9637147, F1
Pathway figure: Molecular mechanisms of ferroptosis
